Organism: Beutenbergia cavernae (strain ATCC BAA-8 / DSM 12333 / CCUG 43141 / JCM 11478 / NBRC 16432 / NCIMB 13614 / HKI 0122)

Sub-pathway: L-valine from pyruvate
Step 2 of 4: Ketol-acid reductoisomerase (NADP(+)), gene ilvC (Bcav_1410), UniProt C5C2I2, EC 1.1.1.86
  (2R)-2,3-dihydroxy-3-methylbutanoate + NADP(+) = (2S)-2-acetolactate + NADPH + H(+) [RHEA:22068]
  (2R,3R)-2,3-dihydroxy-3-methylpentanoate + NADP(+) = (S)-2-ethyl-2-hydroxy-3-oxobutanoate + NADPH + H(+) [RHEA:13493]
  Cofactors: Mg(2+)
  Function: Involved in the biosynthesis of branched-chain amino acids (BCAA). Catalyzes an alkyl-migration followed by a ketol-acid reduction of (S)-2-acetolactate (S2AL) to yield (R)-2,3-dihydroxy-isovalerate. In the isomerase reaction, S2AL is rearranged via a Mg-dependent methyl migration to produce 3-hydroxy-3-methyl-2-ketobutyrate (HMKB). In the reductase reaction, this 2-ketoacid undergoes a metal-dependent reduction by NADPH to yield (R)-2,3-dihydroxy-isovalerate.
  Evidence for the pathway: by sequence model

Pathway: L-valine biosynthesis (amino-acid biosynthesis) in Beutenbergia cavernae (strain ATCC BAA-8 / DSM 12333 / CCUG 43141 / JCM 11478 / NBRC 16432 / NCIMB 13614 / HKI 0122).
